Functional roles, each with the reactions it catalyses.

Phosphopantetheine adenylyltransferase (EC 2.7.7.3)
  ATP + H+ + Phosphopantetheine <=> PPi + Dephospho-CoA (rxn02175)

Name of this SEED subsystem: CBSS-269801.1.peg.1715
Class: Clustering-based subsystems